Reaction: H2O + Benzyloxycarbonyl-Ala-Ala-p-nitroanilide <-> 4-Nitroaniline + Benzyloxycarbonyl-Ala-Ala (SABIO-RK)